Left side:
- 3,17-didehydrostemmadenine [intermediate I]: CHEBI:142668; formula C21H23N2O3, charge 1; SMILES C/C=C1/C[N+]2=CC[C@@H]1[C@](C=O)(C(=O)OC)c1[nH]c3ccccc3c1CC2
- NADPH [NADPH(4−)]: CHEBI:57783; formula C21H26N7O17P3, charge -4; SMILES NC(=O)C1=CN([C@@H]2O[C@H](COP(=O)([O-])OP(=O)([O-])OC[C@H]3O[C@@H](n4cnc5c(N)ncnc54)[C@H](OP(=O)([O-])[O-])[C@@H]3O)[C@@H](O)[C@H]2O)C=CC1
- H2O [water]: CHEBI:15377; formula H2O, charge 0; SMILES O
Right side:
- (16S)-deshydroxymethyl-stemmadenine [(16S)-deshydroxymethyl-stemmadenine(1+)]: CHEBI:142671; formula C20H25N2O2, charge 1; SMILES C/C=C1/C[NH+]2CCc3c([nH]c4ccccc34)[C@@H](C(=O)OC)[C@H]1CC2
- formate: CHEBI:15740; formula CHO2, charge -1; SMILES O=C[O-]
- NADP(+) [NADP(3−)]: CHEBI:58349; formula C21H25N7O17P3, charge -3; SMILES NC(=O)c1ccc[n+]([C@@H]2O[C@H](COP(=O)([O-])OP(=O)([O-])OC[C@H]3O[C@@H](n4cnc5c(N)ncnc54)[C@H](OP(=O)([O-])[O-])[C@@H]3O)[C@@H](O)[C@H]2O)c1
Reaction SMILES (left to right): [H][C@@]12CC=[N+](CC/C3=C(\NC4=C3C=CC=C4)[C@@]1(C=O)C(=O)OC)C/C2=C/C.NC(=O)C1=CN([C@@H]2O[C@H](COP(=O)([O-])OP(=O)([O-])OC[C@H]3O[C@@H](N4C=NC5=C4N=CN=C5N)[C@H](OP(=O)([O-])[O-])[C@@H]3O)[C@@H](O)[C@H]2O)C=CC1.[H]O[H]>>[H][C@@]12CC[NH+](CC/C3=C(\NC4=C3C=CC=C4)[C@H]1C(=O)OC)C/C2=C/C.[H]C(=O)[O-].NC(=O)C1=CC=C[N+]([C@@H]2O[C@H](COP(=O)([O-])OP(=O)([O-])OC[C@H]3O[C@@H](N4C=NC5=C4N=CN=C5N)[C@H](OP(=O)([O-])[O-])[C@@H]3O)[C@@H](O)[C@H]2O)=C1
Status: approved, chemically balanced.

Enzymes curated in Swiss-Prot (1 proteins, 1 organisms):
- Catharanthus roseus (Madagascar periwinkle) (Vinca rosea): Redox1, Protein REDOX 1 (A0A2P1GIW4; physiological direction left-to-right; experimental; PMID:29511102)

Literature: PMID:29511102

These participants make up RHEA:58524: 3,17-didehydrostemmadenine + NADPH + H2O = (16S)-deshydroxymethyl-stemmadenine + formate + NADP(+)
Comment: Multi-step reaction: RHEA:58556 + RHEA:58560
